Pathway figure: Biosynthesis and Metabolism of Garlic Odor Compounds in Cultivated Chinese Chives (Allium tuberosum) and Wild Chinese Chives (Allium hookeri)
Paper: Biosynthesis and Metabolism of Garlic Odor Compounds in Cultivated Chinese Chives (Allium tuberosum) and Wild Chinese Chives (Allium hookeri). Shi-Wei Xia, et al. Int J Mol Sci. 2022 Jul;23(13):7013. PMC9266804, F6

Caption: Biosynthetic pathway of a garlic odor compound. Pathways of valine, leucine, and isoleucine degradation (ko00280); alanine, aspartate, and glutamate metabolism (ko00250); cysteine and methionine metabolism (ko00270); and glutathione metabolism (ko00480) were involved in this pathway. Numbers in color indicate a heatmap of log2 (fold change). Fold change, change in A. tuberosum relative to A. hookeri.
